MNXR108388: R03740

Reaction: trichodiene = Nivalenol
Not balanced or not checked.
Compounds:
- trichodiene (MNXM3377; chebi:15861), C15H24, charge 0, SMILES C=C1CCC[C@]1(C)[C@]1(C)CC=C(C)CC1
- Nivalenol (MNXM727513; chebi:7599), C15H20O7, charge 0, SMILES CC1=C[C@H]2O[C@@H]3[C@H](O)[C@@H](O)[C@](C)([C@@]2(CO)[C@H](O)C1=O)[C@@]31CO1

The same reaction in each source database:
- KEGG R03740: Trichodiene <=> Nivalenol
- ModelSEED rxn02657 (R03740): Trichodiene = Nivalenol
